Glaucoma, Primary Open Angle
Organism: Homo sapiens
Source: DisGeNet, disease

Members (11):
1. ATXN2, CAV1, CAV2, FNDC3B, FOXC1, MYOC, OPTN, PTGS2, TMCO1, TXNRD2, WDR36